# Caribine
KEGG compound C08522

Properties
  Formula: C19H22N2O3
  Exact mass: 326.1630
  Mol weight: 326.39

Classification
  Phytochemical compounds > Alkaloids > Alkaloids derived from tyrosine > Isoquinoline alkaloids

Cross-references
  CAS: 74483-60-6
  PubChem: 10715
  KNApSAcK: C00001566
  NIKKAJI: J2.766.098C
